Left side:
- cadaverine [cadaverine(2+)]: CHEBI:58384; formula C5H16N2, charge 2; SMILES [NH3+]CCCCC[NH3+]
- L-glutamate [L-glutamate(1−)]: CHEBI:29985; formula C5H8NO4, charge -1; SMILES [NH3+][C@@H](CCC(=O)[O-])C(=O)[O-]
- ATP [ATP(4−)]: CHEBI:30616; formula C10H12N5O13P3, charge -4; SMILES Nc1ncnc2c1ncn2[C@@H]1O[C@H](COP(=O)([O-])OP(=O)([O-])OP(=O)([O-])[O-])[C@@H](O)[C@H]1O
Right side:
- gamma-L-glutamylcadaverine [γ-L-glutamylcadaverine(1+)]: CHEBI:193053; formula C10H22N3O3, charge 1; SMILES [NH3+]CCCCCNC(=O)CC[C@H]([NH3+])C(=O)[O-]
- ADP [ADP(3−)]: CHEBI:456216; formula C10H12N5O10P2, charge -3; SMILES Nc1ncnc2c1ncn2[C@@H]1O[C@H](COP(=O)([O-])OP(=O)([O-])[O-])[C@@H](O)[C@H]1O
- phosphate [hydrogenphosphate]: CHEBI:43474; formula HO4P, charge -2; SMILES O=P([O-])([O-])O
- H(+) [hydron]: CHEBI:15378; formula H, charge 1; SMILES [H+]
Reaction SMILES (left to right): [NH3+]CCCCC[NH3+].[NH3+][C@@H](CCC(=O)[O-])C(=O)[O-].NC1=NC=NC2=C1N=CN2[C@@H]1O[C@H](COP(=O)([O-])OP(=O)([O-])OP(=O)([O-])[O-])[C@@H](O)[C@H]1O>>[NH3+]CCCCCNC(=O)CC[C@H]([NH3+])C(=O)[O-].NC1=NC=NC2=C1N=CN2[C@@H]1O[C@H](COP(=O)([O-])OP(=O)([O-])[O-])[C@@H](O)[C@H]1O.O=P([O-])([O-])O.[H+]
Status: approved, chemically balanced.

Enzymes curated in Swiss-Prot (2 proteins, 1 organisms):
- Streptomyces coelicolor (strain ATCC BAA-471 / A3(2) / M145): glnA3, Gamma-glutamylpolyamine synthetase GlnA3 (Q9KZC7; physiological direction left-to-right; experimental; PMID:35409114); glnA2, Gamma-glutamylpolyamine synthetase GlnA2 (Q9RDS6; physiological direction left-to-right; experimental; PMID:35409114)

Literature: PMID:35409114

These participants make up RHEA:73899: cadaverine + L-glutamate + ATP = gamma-L-glutamylcadaverine + ADP + phosphate + H(+)
